SOCS2: pathway-derived functional interactions
Reactome functional interaction network. Organism: Homo sapiens.

- SOCS2 is acted on by [catalysis] COPS2, COPS3, COPS4, COPS5, COPS6, COPS7A, COPS7B, COPS8, GPS1.
- SOCS2 is acted on by [expression control] FOXA1, GATA2, HDAC2.
- SOCS2 is functionally linked, without direction, to [same complex, shared input] CAND1, CCDC22, COMMD1, DCUN1D1, FLT3, FLT3LG, GH1, GH2, GHR, IL2RB, JAK1, JAK2, LCK, NEDD8, SOCS3, UBE2F.
- SOCS2 is functionally linked, without direction, to [same complex] CUL5, ELOB, ELOC, RNF7.